LIPC, lipase, hepatic (Homo sapiens)

Lipid-related gene in the LIPID MAPS Proteome Database (LMP001696). Gene ID 3990. UniProt P11150.

Synonyms: HDLCQ12; HL; HTGL; LIPH
Map Location: 15q21-q23
Summary: LIPC encodes hepatic triglyceride lipase, which is expressed in liver. LIPC has the dual functions of triglyceride hydrolase and ligand/bridging factor for receptor-mediated lipoprotein uptake. [provided by RefSeq, Jul 2008]
Similarity: Belongs to the AB hydrolase superfamily. Lipase family.
Reactome pathways: Chylomicron-mediated lipid transport
GO function: triglyceride lipase activity (IEA)
GO process: lipid metabolic process (IEA)
GO component: extracellular region (IEA)
Domains: Alpha/Beta hydrolase fold; Hepatic lipase; Lipase, N-terminal; Lipase/lipooxygenase, PLAT/LH2; Lipoprotein_lipase_LIPH; PLAT/LH2 domain; Triacylglycerol lipase family